Reaction: hydrogen sulfide (MNXM1366460) + bisorganyltrisulfane (MNXM16369) = 2 S-sulfanylglutathione (MNXM2032)
Not balanced or not checked.
Compounds:
- hydrogen sulfide (MNXM1366460; chebi:29919), HS, charge -1, SMILES [H][S-]
- bisorganyltrisulfane (MNXM16369; metacycM:CPD-11763), C20H32N6O12S3, charge -2, SMILES [NH3+]C(CCC(=O)NC(CSSSCC(NC(=O)CCC([NH3+])C(=O)[O-])C(O)NCC(=O)[O-])C(=O)NCC(=O)[O-])C(=O)[O-]
- S-sulfanylglutathione (MNXM2032; chebi:58905), C10H16N3O6S2, charge -1, SMILES [NH3+][C@@H](CCC(=O)N[C@@H](CSS)C(=O)NCC(=O)[O-])C(=O)[O-]

The same reaction in each source database:
- ModelSEED: 2 H+ + 2 S-Sulfanylglutathione = H2S + GS3G

Names: RXN-10851.c

Source identifiers: ModelSEED rxn21156
MetaNetX MNXR175848
